Curated chemical-gene interactions, Comparative Toxicogenomics Database
Organism: Homo sapiens

Interactions in context:
- [NOS1 co-treated with sodium sulfite co-treated with the compound] results in increased oxidation of ALB protein (PMID 20348042)
- 4'-hydroxydiclofenac promotes the reaction [[Hydrogen Peroxide co-treated with MPO protein co-treated with Glutathione] results in increased glutathionylation of the compound] (PMID 28754375)
- desmethylnaproxen promotes the reaction [[Hydrogen Peroxide co-treated with MPO protein co-treated with Glutathione] results in increased glutathionylation of the compound] (PMID 28754375)
- [Hydrogen Peroxide co-treated with MPO protein co-treated with Glutathione] results in increased glutathionylation of the compound (PMID 28754375)
- [[Hydrogen Peroxide results in increased activity of MPO protein] which results in increased oxidation of Glutathione] which results in increased glutathionylation of the compound (PMID 28754375)
- [MPO protein co-treated with Hydrogen Peroxide co-treated with the compound] results in increased metabolism of 2,4-dichloroaniline (PMID 20199096)
- [[MPO protein co-treated with Hydrogen Peroxide co-treated with the compound] results in increased metabolism of 2,4-dichloroaniline] which results in increased expression of MPO protein modified form (PMID 20199096)
- [MPO protein co-treated with Hydrogen Peroxide co-treated with the compound] results in increased metabolism of 2,4-xylidine (PMID 20199096)
- [[MPO protein co-treated with Hydrogen Peroxide co-treated with the compound] results in increased metabolism of 2,4-xylidine] which results in increased expression of MPO protein modified form (PMID 20199096)
- [MPO protein co-treated with Hydrogen Peroxide co-treated with the compound] results in increased metabolism of 2,6-xylidine (PMID 20199096)
- [[MPO protein co-treated with Hydrogen Peroxide co-treated with the compound] results in increased metabolism of 2,6-xylidine] which results in increased expression of MPO protein modified form (PMID 20199096)
- [MPO protein co-treated with Hydrogen Peroxide co-treated with the compound] results in increased metabolism of 2-anisidine (PMID 20199096)
- [[MPO protein co-treated with Hydrogen Peroxide co-treated with the compound] results in increased metabolism of 2-anisidine] which results in increased expression of MPO protein modified form (PMID 20199096)
- [MPO protein co-treated with Hydrogen Peroxide co-treated with the compound] results in increased metabolism of 2-chloroaniline (PMID 20199096)
- [[MPO protein co-treated with Hydrogen Peroxide co-treated with the compound] results in increased metabolism of 2-chloroaniline] which results in increased expression of MPO protein modified form (PMID 20199096)
- [MPO protein co-treated with Hydrogen Peroxide co-treated with the compound] results in increased metabolism of 2-toluidine (PMID 20199096)
- [[MPO protein co-treated with Hydrogen Peroxide co-treated with the compound] results in increased metabolism of 2-toluidine] which results in increased expression of MPO protein modified form (PMID 20199096)
- [MPO protein co-treated with Hydrogen Peroxide co-treated with the compound] results in increased metabolism of 3,4-dichloroaniline (PMID 20199096)
- [[MPO protein co-treated with Hydrogen Peroxide co-treated with the compound] results in increased metabolism of 3,4-dichloroaniline] which results in increased expression of MPO protein modified form (PMID 20199096)
- [MPO protein co-treated with Hydrogen Peroxide co-treated with the compound] results in increased metabolism of 3,4-xylidine (PMID 20199096)
- [[MPO protein co-treated with Hydrogen Peroxide co-treated with the compound] results in increased metabolism of 3,4-xylidine] which results in increased expression of MPO protein modified form (PMID 20199096)
- [MPO protein co-treated with Hydrogen Peroxide co-treated with the compound] results in increased metabolism of 3-anisidine (PMID 20199096)
- [[MPO protein co-treated with Hydrogen Peroxide co-treated with the compound] results in increased metabolism of 3-anisidine] which results in increased expression of MPO protein modified form (PMID 20199096)
- [MPO protein co-treated with Hydrogen Peroxide co-treated with the compound] results in increased metabolism of 3-chloroaniline (PMID 20199096)
- [[MPO protein co-treated with Hydrogen Peroxide co-treated with the compound] results in increased metabolism of 3-chloroaniline] which results in increased expression of MPO protein modified form (PMID 20199096)
- [MPO protein co-treated with Hydrogen Peroxide co-treated with the compound] results in increased metabolism of 3-toluidine (PMID 20199096)
- [[MPO protein co-treated with Hydrogen Peroxide co-treated with the compound] results in increased metabolism of 3-toluidine] which results in increased expression of MPO protein modified form (PMID 20199096)
- [MPO protein co-treated with Hydrogen Peroxide co-treated with the compound] results in increased metabolism of 4-aminobenzonitrile (PMID 20199096)
- [[MPO protein co-treated with Hydrogen Peroxide co-treated with the compound] results in increased metabolism of 4-aminobenzonitrile] which results in increased expression of MPO protein modified form (PMID 20199096)
- [MPO protein co-treated with Hydrogen Peroxide co-treated with the compound] results in increased metabolism of 4-chloroaniline (PMID 20199096)
- [[MPO protein co-treated with Hydrogen Peroxide co-treated with the compound] results in increased metabolism of 4-chloroaniline] which results in increased expression of MPO protein modified form (PMID 20199096)
- [MPO protein co-treated with Hydrogen Peroxide co-treated with the compound] results in increased metabolism of 4-ethylaniline (PMID 20199096)
- [[MPO protein co-treated with Hydrogen Peroxide co-treated with the compound] results in increased metabolism of 4-ethylaniline] which results in increased expression of MPO protein modified form (PMID 20199096)
- [MPO protein co-treated with Hydrogen Peroxide co-treated with the compound] results in increased metabolism of 4-fluoroaniline (PMID 20199096)
- [[MPO protein co-treated with Hydrogen Peroxide co-treated with the compound] results in increased metabolism of 4-fluoroaniline] which results in increased expression of MPO protein modified form (PMID 20199096)
- [MPO protein co-treated with Hydrogen Peroxide co-treated with the compound] results in increased metabolism of 4-nitroaniline (PMID 20199096)
- [[MPO protein co-treated with Hydrogen Peroxide co-treated with the compound] results in increased metabolism of 4-nitroaniline] which results in increased expression of MPO protein modified form (PMID 20199096)
- [MPO protein co-treated with Hydrogen Peroxide co-treated with the compound] results in increased metabolism of 4-toluidine (PMID 20199096)
- [[MPO protein co-treated with Hydrogen Peroxide co-treated with the compound] results in increased metabolism of 4-toluidine] which results in increased expression of MPO protein modified form (PMID 20199096)
- [MPO protein co-treated with Hydrogen Peroxide co-treated with the compound] results in increased metabolism of Aminoglutethimide (PMID 20199096)
- [[MPO protein co-treated with Hydrogen Peroxide co-treated with the compound] results in increased metabolism of Aminoglutethimide] which results in increased expression of MPO protein modified form (PMID 20199096)
- [MPO protein co-treated with Hydrogen Peroxide co-treated with the compound] results in increased metabolism of aniline (PMID 20199096)
- [[MPO protein co-treated with Hydrogen Peroxide co-treated with the compound] results in increased metabolism of aniline] which results in increased expression of MPO protein modified form (PMID 20199096)
- [MPO protein co-treated with Hydrogen Peroxide co-treated with the compound] results in increased metabolism of Procainamide (PMID 20199096)
- [[MPO protein co-treated with Hydrogen Peroxide co-treated with the compound] results in increased metabolism of Procainamide] which results in increased expression of MPO protein modified form (PMID 20199096)

Compound: 5,5-dimethyl-1-pyrroline-1-oxide (MeSH C017245)
